Caption: Highly simplified schematic showing relevant anatomical connectivity of the laterodorsal tegmentum (LDT) within known addiction-related pathways in the rat brain. The LDT contains separate populations of cholinergic, GABAergic, and glutamatergic neurons. A subset of these cells sends projections to the ventral tegmental area (VTA) synapsing on GABAergic and dopamine-containing cells in this nucleus which project to the nucleus accumbens (nAC). The prefrontal cortex (PFC) exerts control over the VTA via direct projections to this nucleus and via an indirect pathway synapsing within the LDT.
Paper: Off the Beaten Path: Drug Addiction and the Pontine Laterodorsal Tegmentum. Kristi A. Kohlmeier. ISRN Neurosci. 2013;2013:604847. PMC4045562, F1
Pathway figure: Highly simplified schematic showing relevant anatomical connectivity of the laterodorsal tegmentum (LDT) within known addiction-related pathways in the rat brain
